Compound: (3Z)-4-(2-Carboxyphenyl)-2-oxobut-3-enoate
KEGG compound C16149
Also called: cis-2'-Carboxybenzalpyruvate

Properties
* Formula: C11H8O5
* Exact mass: 220.0372
* Mol weight: 220.18

Reactions
* 1-Hydroxy-2-naphthoate + Oxygen <=> (3Z)-4-(2-Carboxyphenyl)-2-oxobut-3-enoate (R07657, EC 1.13.11.38)
* (3Z)-4-(2-Carboxyphenyl)-2-oxobut-3-enoate + H2O <=> 2-Carboxybenzaldehyde + Pyruvate (R07713, EC 4.1.2.34)

Pathways
* Polycyclic aromatic hydrocarbon degradation (map00624)
* Microbial metabolism in diverse environments (map01120)

Cross-references
* PubChem: 47205459
* ChEBI: 49222
* J-GLOBAL: J2.798.388J
